Pathway: fatty acid biosynthesis
Organism: Comamonas testosteroni (Pseudomonas testosteroni)

Class: Lipid metabolism

Member: Acyl carrier protein, gene acpP, UniProt P80918
  Location: Cytoplasm
  Function: Carrier of the growing fatty acid chain in fatty acid biosynthesis.
  Evidence for the pathway: by sequence model
